Caption: Comparative representation of transcriptome and metabolome data between Arabidopsis and rice in the Universal Map mode. The species to be represented on the maps can be selected using the ‘Select Species’ button below the pathway diagram. The data for both species were randomly generated as examples, and the values are represented as colors. In the rectangles for the enzyme reactions, both of the genes from Arabidopsis (Ath) and rice (Osa) are represented. The metabolome data from Arabidopsis is represented in the upper part of the circles for the metabolites, and the data from rice is in the lower part. The detail of how the figure is produced on the KaPPA-View4 system is shown in Supplementary Data Section 4.
Paper: KaPPA-View4: a metabolic pathway database for representation and analysis of correlation networks of gene co-expression and metabolite co-accumulation and omics data. Nozomu Sakurai, et al. Nucleic Acids Res. 2011 Jan;39(Database issue):D677-D684. PMC3013809, F3
Pathway figure: Comparative representation of transcriptome and metabolome data between Arabidopsis and rice in the Universal Map mode
